Drug: Atebimetinib (USAN/INN)
KEGG drug D13350

Properties
Formula: C23H27FN4O6S
Exact mass: 506.1635
Mol weight: 506.55

Efficacy
Antineoplastic, Mitogen-activated extracellular signal-regulated kinase (MEK) inhibitor

Targets
MAP2K (MEK)

Pathways of the targets
MAPK signaling pathway (hsa04010)
ErbB signaling pathway (hsa04012)
Ras signaling pathway (hsa04014)
Pathways in cancer (hsa05200)

Class
Antineoplastic
DG03137  MEK inhibitor

Classification
Drug groups > Antineoplastic > DG03137  MEK inhibitor
Target-based classification of drugs > Protein kinases > Serine/threonine kinases > STE group > MAP2K (MEK)

Comment
Treatment of solid tumors

Cross-references
CAS: 2669009-92-9
PubChem: 528799053
